Alterations in 2-AG levels may condition placentation through ER-stress and apoptosis activation: a proposed model
The endocannabinoid 2-arachidonoylglycerol promotes endoplasmic reticulum stress in placental cells. Marta Almada, et al. Reproduction. 2020 Aug;160(2):171-180. PMC7354702, F4

Alterations in 2-AG levels may condition placentation through ER-stress and apoptosis activation: a proposed model. The endocannabinoid 2-AG through cannabinoid receptor 2 (CB2) signalling induces ER-stress and UPR via PERK arm, activating the PERK/eIF2α/ATF4/CHOP pathway leading to ROS generation and apoptosis. Moreover, as we previously reported, 2-AG is also involved in caspase -3/-7 activation and plays a role in trophoblast syncytialization. The signalling pathways involved in ER-stress and UPR play key roles in the normal trophoblast apoptosis and syncytialization. Changes in 2-AG levels/cannabinoid signalling may disturb those processes and therefore the normal trophoblast turnover and promote altered placentation and consequently pregnancy disorders, such as preeclampsia and IUGR.

Text mining of the figure suggests these Homo sapiens genes: CNR2, EIF2AK3, EIF2A, ATF4, HSPA5, DDIT3, CASP1, CASP2, CASP8, CASP9, CASP14, CASP12, CASP3, CASP4, CASP5, CASP6, CASP7, CASP10
